A KEGG ortholog group

Functional classification
  KEGG Orthology (KO) > Brite Hierarchies > Protein families: genetic information processing > Transcription factors
  Transcription factors > Prokaryotic type > Helix-turn-helix > LysR family

The ortholog described above: LysR family transcriptional regulator, pyoluteorin biosynthesis regulator
KEGG ortholog K22711
Symbol: pltR

Cross-references
  COG: COG0583

References
  Nowak-Thompson B et al. Characterization of the pyoluteorin biosynthetic gene cluster of Pseudomonas fluorescens Pf-5. J Bacteriol 181:2166-74 (1999) doi:10.1128/JB.181.7.2166-2174.1999
